Pathway figure: Wnt/Beta-catenin pathway in CSCs
Paper: The roles of cancer stem cells and therapeutic implications in melanoma. Xiaoli Mu, et al. Front Immunol. 2024;15(NA). PMC11602477, F1
Possible Homo sapiens genes, matched automatically to the figure's text: CTNNB1, RHO, APC, NIN

Caption: Wnt/β-catenin pathway in CSCs. (By Figdraw). Wnt ligands bind to cell surface receptors, leading to the stabilization and accumulation of β-catenin in the cytoplasm. Subsequently, β-catenin translocates into the nucleus, where it acts as a coactivator for transcription factors of the T-cell factor/lymphoid enhancer factor (TCF/LEF) family. This leads to the activation of target gene expression, which regulates cell proliferation, survival, and differentiation. Dysregulation of the Wnt/β-catenin pathway has been implicated in various diseases, including cancer, where aberrant activation of the pathway contributes to tumor initiation, progression, and metastasis
